Reaction: O2 + 2 Succinate <-> 2 H2O + 2 Fumarate (SABIO-RK)
MetaNetX Reaction: MNXR132543

Neurospora crassa: enzyme. Source: Succinate oxidase in Neurospora (PMID 4266173).
  Succinate + O2 => H2O + Fumarate; pH 7.5, 30 °C; Km(Succinate) 0.00035 M
  O2 + Succinate => H2O + Fumarate; pH 7.5, 30 °C; Km(Succinate) 0.0041 M
  Succinate + O2 => H2O + Fumarate; rate law Competitive product inhibition; pH 7.5, 30 °C; Ki(Fumarate) 0.0044 ± 0.0002 M, concentration(Fumarate) 0 to 0.05 M
  O2 + Succinate => H2O + Fumarate; inhibited by Malonate; rate law Competitive inhibition; pH 7.5, 30 °C; Ki(Malonate) 5.15e-05 ± 4.5e-06 M, concentration(Malonate) 0 to 0.0005 M
  O2 + Succinate => H2O + Fumarate; inhibited by Antimycin A
  Succinate + O2 => Fumarate + H2O; inhibited by Antimycin A